N-Acetyl-D-glucosaminate (cpd00833) in ModelSEED biochemistry

formula C8H14NO7, charge -1, mass 236.0; SMILES CC(=O)N[C@@H](C(=O)[O-])[C@@H](O)[C@H](O)[C@H](O)CO; InChIKey LZKNVSNNPRQZJB-DBRKOABJSA-M

Synonyms: 2-acetamido-2-deoxy-D-gluconate; Nacetyl-D-glucosaminic acid

KEGG C01133; MetaCyc CPD-370; ChEBI 38439

Formed in:
- H2O + NAD + N-Acetyl-D-glucosamine <=> NADH + 2 H+ + N-Acetyl-D-glucosaminate (rxn00893, EC 1.1.1.240)
- H2O + O2 + N-Acetyl-D-glucosamine => H2O2 + H+ + N-Acetyl-D-glucosaminate (rxn00894, EC 1.1.3.29)
- H2O + NAD + N-Acetyl-beta-D-glucosamine <=> NADH + 2 H+ + N-Acetyl-D-glucosaminate (rxn15156, EC 1.1.1.240)
- H2O + O2 + N-Acetyl-beta-D-glucosamine => H2O2 + H+ + N-Acetyl-D-glucosaminate (rxn15157, EC 1.1.3.29)
- H2O + NAD + N-acetyl-alpha-D-glucosamine <=> NADH + 2 H+ + N-Acetyl-D-glucosaminate (rxn20228, EC 1.1.1.240)
- H2O + Chitin-NAc-2-deoxy-2-amino-D-gluconate <=> N-Acetyl-D-glucosaminate + Chitobiose (rxn45004)
- H2O + N-acetyl-D-glucosamino-1,5-lactone <=> H+ + N-Acetyl-D-glucosaminate (rxn56725)
- H2O + N-acetylglucosaminolactone <=> H+ + N-Acetyl-D-glucosaminate (rxn58764)